MNXR203258: reaction in the MetaNetX namespace

Reaction: holo-[ACP] (MNXM1091285) + a lyso-glycine lipid (MNXM1561394) = a (3R)-hydroxyacyl-[ACP] (MNXM1091346) + glycine (MNXM29)
Not balanced or not checked.
Compounds:
- holo-[ACP] (MNXM1091285; rheaG:9685)
- a lyso-glycine lipid (MNXM1561394; chebi:231742), C5H7NO4*, charge -1, SMILES [*][C@@H](O)CC(=O)NCC(=O)[O-]
- a (3R)-hydroxyacyl-[ACP] (MNXM1091346; rheaG:9945)
- glycine (MNXM29; chebi:57305), C2H5NO2, charge 0, SMILES [NH3+]CC(=O)[O-]

The same reaction in each source database:
- Rhea 80947: a (3R)-hydroxyacyl-[ACP] + glycine = a lyso-glycine lipid + holo-[ACP] + H(+)
